Sulfur metabolism in Rattus norvegicus (Rat)

Class: Sulfur metabolism

Member: Golgi-resident adenosine 3',5'-bisphosphate 3'-phosphatase, gene Bpnt2, UniProt D4AD37, EC 3.1.3.7
  adenosine 3',5'-bisphosphate + H2O = AMP + phosphate [RHEA:10040]
  Cofactors: Mg(2+)
  Regulation: Strongly inhibited by lithium.
  Location: Golgi apparatus. Golgi apparatus, trans-Golgi network membrane; Single-pass type II membrane protein
  Evidence for the pathway: by similarity
